GLX351322
Homo sapiens, Comparative Toxicogenomics Database, MeSH C000729768

GLX351322 results in increased expression of protein:
- BCL2L1 (PMID 37451322)

Interactions in context:
- GLX351322 inhibits the reaction [Amsacrine results in decreased expression of ELAVL1 protein] (PMID 37451322)
- GLX351322 inhibits the reaction [Amsacrine results in decreased phosphorylation of MAPK1 protein] (PMID 37451322)
- GLX351322 inhibits the reaction [Amsacrine results in decreased phosphorylation of MAPK3 protein] (PMID 37451322)

Effects on cell and tissue processes:
- GLX351322 inhibits the reaction [Amsacrine results in increased positive regulation of apoptotic process], in K562 Cells (PMID 37451322)
- GLX351322 inhibits the reaction [Amsacrine results in increased positive regulation of mitochondrial depolarization], in K562 Cells (PMID 37451322)
- GLX351322 inhibits the reaction [Amsacrine results in increased positive regulation of reactive oxygen species biosynthetic process], in K562 Cells (PMID 37451322)
